CD2 (Homo sapiens): relations recorded in Comparative Toxicogenomics Database
Gene-to-gene relations here were derived automatically, often by joining two papers through a shared chemical. They need not mean that one gene acts on the other.

CD2 controls expression of IL2.
CD2 is affected by 3,3',5,5'-tetrabromobisphenol A [PMID 21623697]; Arsenic [PMID 27838757, 32525701]; aflatoxin B1 [PMID 27153756]; amphotericin B [PMID 28534445]; benzo[a]pyrene [PMID 27901495]; disodium selenite [PMID 18175754]; formaldehyde [PMID 23649840]; isotretinoin [PMID 20436886]; methotrexate [PMID 17400583]; nickel atom [PMID 25583101]; paracetamol [PMID 17093179, 26690555]; tacrolimus hydrate [PMID 1705513]; temozolomide [PMID 31758290].